Reaction class: C1a-C1a:C1z+*-*+C2c:*-*; C1x-C1b:C1z+*-*+C2c:C1x-C1b; C1x-C1b:C1z+*-*+O2b:C1y-C2b; C1x-C2b:*-*:C1x+C1z-C1b+C2c; C1y-C2b:C1z-*:C1x+C2y-C1b+C2c; C1z-C2b:C1a+C1x-*+*:C1x+C1z-C1b+C2c; C1z-C2c:C1x+C1y+C1z+*+*-*+*+*+C1a+C1b:C1z-C2b; C1z-C2c:C1z-*:C1a+C1a+C1x-C1a+C1a+C2b; C2x-C1b:*-*:C1x+C2y-C1b+C2c
KEGG reaction class RC03208 (atom-type changes at the reaction centre, the different atoms and the matched atoms)

Substrate-product pairs
- trans,trans-Farnesyl diphosphate / (+)-Thujopsene

Reactions
- trans,trans-Farnesyl diphosphate <=> (+)-Thujopsene + Diphosphate (R10599)

Pathways
- Sesquiterpenoid and triterpenoid biosynthesis (rn00909)

Orthologs
- (+)-alpha-barbatene/beta-chamigrene/thujopsene synthase [EC:4.2.3.69 4.2.3.78 4.2.3.79] (K15799)
